a holo-[RedO prolyl-carrier protein] (cpd48769) in ModelSEED biochemistry

formula C14H26N3O8PR2S, charge 0; SMILES *[NH2+][C@@H](COP(=O)([O-])OCC(C)(C)[C@@H](O)C(=O)NCCC(=O)NCCS)C(*)=O

Synonyms: RedO prolyl-carrier protein

MetaCyc Holo-RedO

Formed in:
- L-Cysteine-Desulfurases + a 1H-pyrrole-2-carbonyl-[RedO prolyl-carrier protein] <=> a holo-[RedO prolyl-carrier protein] + a [RedX acyl-carrier protein]-(1H-pyrrole-2-carbonyl)-L-cysteine (rxn58050)
Consumed in:
- ATP + L-Proline + a holo-[RedO prolyl-carrier protein] <=> PPi + AMP + an L-prolyl-[RedO prolyl-carrier protein] (rxn57766)